Schematic illustration of the major pathways involved in the unique response of Ethanol Red to supra-optimal growth temperature (39 °C)
Differential proteomic analysis by SWATH-MS unravels the most dominant mechanisms underlying yeast adaptation to non-optimal temperatures under anaerobic conditions. Tânia Pinheiro, et al. Sci Rep. 2020;10:22329. PMC7749138, F4

A schematic illustration of the major pathways involved in the unique response of Ethanol Red to supra-optimal growth temperature (39 °C). Under anaerobic conditions, the TCA pathway operates as an oxidative branch and a reductive branch. Broken grey lines represent the point at which the cycle may be interrupted. The precise step of interruption in yeast cells is not yet identified. The proteins are highlighted in green (upregulated) or red (downregulated), indicating their enhancement or repression compared to the levels observed at control temperature (30 °C). In this figure only the proteins are shown which were significantly altered exclusively in the Ethanol Red strain. Altered proteins common to other strains are not shown.

Candidate Homo sapiens genes, from OCR of the figure and alias matching: NOP58, ARG1
